PRKCB (protein kinase C beta)
Homo sapiens, PhosphoSitePlus regulatory sites

Protein type: EC 2.7.11.13; KINASE; Kinase, protein; Motility/polarity/chemotaxis; Protein kinase, AGC; Protein kinase, Ser/Thr (non-receptor)
UniProt: P05771

Modified sites with a known effect (4):
- T500 phosphorylation: WDGVTTKtFCGTPDY | domain Pkinase | function: molecular association, regulation; ubiquitination; intracellular localization; phosphorylation; enzymatic activity, induced | process: endocytosis, induced | protein binding: RICTOR (induced); ACTA1 (induced); CLTA (induced) | note: primes phosphorylation of T642 | PMID 36717249
- T642 phosphorylation: TRQPVELtPTDKLFI | domain Pkinase_C | function: molecular association, regulation; intracellular localization; enzymatic activity, induced | protein binding: CLTA (induced) | PMID 17504762; 36717249
- S660 phosphorylation: QSEFEGFsFVNSEFL | domain Pkinase_C | function: intracellular localization; enzymatic activity, induced | process: transcription, induced | PMID 10828076; 24236208; 36775967
- S661 phosphorylation: QNEFAGFsYTNPEFV | domain Pkinase_C | function: intracellular localization; phosphorylation; enzymatic activity, induced | process: transcription, induced | PMID 17504762; 35835217
